Reaction: octanoyl-CoA + H2O = H(+) + CoA + octanoate
Mass and charge balanced.
Compounds:
- octanoyl-CoA (MNXM1093479; chebi:57386), C29H46N7O17P3S, charge -4, SMILES CCCCCCCC(=O)SCCNC(=O)CCNC(=O)[C@H](O)C(C)(C)COP(=O)([O-])OP(=O)([O-])OC[C@H]1O[C@@H](N2C=NC3=C2N=CN=C3N)[C@H](O)[C@@H]1OP(=O)([O-])[O-]
- H2O (WATER; mnx:WATER), H2O, charge 0, SMILES [H]O[H]
- H(+) (MNXM1; mnx:PROTON), H, charge 1, SMILES [H+]
- CoA (MNXM727276; chebi:57287), C21H32N7O16P3S, charge -4, SMILES CC(C)(COP(=O)([O-])OP(=O)([O-])OC[C@H]1O[C@@H](N2C=NC3=C2N=CN=C3N)[C@H](O)[C@@H]1OP(=O)([O-])[O-])[C@@H](O)C(=O)NCCC(=O)NCCS
- octanoate (MNXM750; chebi:25646), C8H15O2, charge -1, SMILES CCCCCCCC(=O)[O-]

The same reaction in each source database:
- BiGG: Coenzyme A + H+ + Octanoate (n-C8:0) = H2O H2O + Octanoyl-CoA (n-C8:0CoA)
- Rhea: octanoyl-CoA + H2O = octanoate + CoA + H(+)
- SABIO-RK: H2O + Octanoyl-CoA = Coenzyme A + Octanoate
- ModelSEED: H2O + Octanoyl-CoA = CoA + H+ + octanoate

Names: Fatty-acid-CoA thioesterase (octanoate); Peroxisomal acyl CoA thioesterase; fatty-acid-CoA thioesterase (octanoate); FACOAE80; acyl-CoA thioesterase; acyl-coa thiolase (c8:0); peroxisomal acyl-CoA thioesterase; PTE9x; palmitoyl-CoA hydrolase; acyl-CoA hydrolase; 4-hydroxybenzoyl-CoA thioesterase
EC numbers: 3.1.2; 3.1.2.2 (palmitoyl-CoA hydrolase); 3.1.2.20 (acyl-CoA hydrolase); 3.1.2.23 (4-hydroxybenzoyl-CoA thioesterase)
Source identifiers: BiGG FACOAE80, BiGG PTE9x, Rhea 30143, SABIO-RK 6581, ModelSEED rxn08447, ModelSEED rxn27310
MetaNetX MNXR190994
